Pathway: phosphatidylethanolamine biosynthesis
Organism: Rhodopseudomonas palustris (strain ATCC BAA-98 / CGA009)

Class: Phospholipid metabolism

Sub-pathway: phosphatidylethanolamine from CDP-diacylglycerol
Step 2 of 2: Phosphatidylserine decarboxylase proenzyme, gene psd (RPA2006), UniProt Q6N898, EC 4.1.1.65
  a 1,2-diacyl-sn-glycero-3-phospho-L-serine + H(+) = a 1,2-diacyl-sn-glycero-3-phosphoethanolamine + CO2 [RHEA:20828]
  Cofactors: pyruvate
  Location: Cell membrane; Peripheral membrane protein
  Function: Catalyzes the formation of phosphatidylethanolamine (PtdEtn) from phosphatidylserine (PtdSer).
  Evidence for the pathway: by sequence model
